EC 1.14.12.19: 3-phenylpropanoate dioxygenase

Reaction catalysed:
- 3-phenylpropanoate + NADH + O2 + H(+) = 3-(cis-5,6-dihydroxycyclohexa-1,3-dien-1-yl)propanoate + NAD(+)
- (E)-cinnamate + NADH + O2 + H(+) = (2E)-3-(cis-5,6-dihydroxycyclohexa-1,3-dien-1-yl)prop-2-enoate + NAD(+)
Other names: 3-phenylpropionate dioxygenase; HcaA1A2CD; Hca dioxygenase
Comments:
- This enzyme catalyzes a step in the pathway of phenylpropanoid compounds degradation.
- It catalyzes the insertion of both atoms of molecular oxygen into positions 2 and 3 of the phenyl ring of 3-phenylpropanoate or (2E)-3-phenylprop-2-enoate.
Class: Oxidoreductases (EC 1.-.-.-) > Acting on paired donors, with incorporation or reduction of molecular oxygen. The oxygen incorporated need not be derived from O2 (EC 1.14.-.-) > With NADH or NADPH as one donor, and incorporation of two atoms of oxygen into one donor (EC 1.14.12.-)
Rhea reactions: 3-phenylpropanoate + NADH + O2 + H(+) = 3-(cis-5,6-dihydroxycyclohexa-1,3-dien-1-yl)propanoate + NAD(+) (RHEA:20357); (E)-cinnamate + NADH + O2 + H(+) = (2E)-3-(cis-5,6-dihydroxycyclohexa-1,3-dien-1-yl)prop-2-enoate + NAD(+) (RHEA:25058)
Cofactors recorded on its proteins: Fe cation (8), [2Fe-2S] cluster (8)
Pathways recorded on its proteins:
- Aromatic compound metabolism; 3-phenylpropanoate degradation (27)

Swiss-Prot proteins (27 in 19 organisms):
- Escherichia coli (strain 55989 / EAEC): hcaF (B7LDD1)
- Escherichia coli (strain ATCC 8739 / DSM 1576 / NBRC 3972 / NCIMB 8545 / WDCM 00012 / Crooks): hcaF (B1IVT8)
- Escherichia coli (strain K12 / DH10B): hcaF (B1XB14)
- Escherichia coli (strain K12 / MC4100 / BW2952): hcaF (C4ZXB4)
- Escherichia coli (strain K12): hcaE (P0ABR5), hcaF (Q47140)
- Escherichia coli (strain SE11): hcaF (B6I5B2)
- Escherichia coli (strain SMS-3-5 / SECEC): hcaF (B1LNJ5)
- Escherichia coli O139:H28 (strain E24377A / ETEC): hcaF (A7ZPY2)
- Escherichia coli O157:H7: hcaE (P0ABR6), hcaF (Q8XA73)
- Escherichia coli O157:H7 (strain EC4115 / EHEC): hcaF (B5Z112)
- Escherichia coli O17:K52:H18 (strain UMN026 / ExPEC): hcaF (B7N6C6)
- Escherichia coli O7:K1 (strain IAI39 / ExPEC): hcaF (B7NRI8)
- Escherichia coli O8 (strain IAI1): hcaF (B7M7P2)
- Escherichia coli O9:H4 (strain HS): hcaE (A8A344), hcaF (A8A345)
- Photorhabdus laumondii subsp. laumondii (strain DSM 15139 / CIP 105565 / TT01) (Photorhabdus luminescens subsp. laumondii): hcaE (Q7N4W0), hcaF (Q7N4V9)
- Shigella boydii serotype 4 (strain Sb227): hcaE (Q31XV2), hcaF (Q31XV1)
- Shigella flexneri: hcaE (Q83K39), hcaF (Q83K38)
- Shigella flexneri serotype 5b (strain 8401): hcaE (Q0T1Y1), hcaF (Q0T1Y0)
- Shigella sonnei (strain Ss046): hcaE (Q3YZ15), hcaF (Q3YZ14)
